Organism: Homo sapiens

Regulation collected from pathway and interaction resources:
- LRRK2 (Leucine-rich repeat serine/threonine-protein kinase 2) acts on [this gene product] [PhosphoSite; PMID 29735704]
- AR (Androgen receptor) regulates transcription of [this gene product] [HTRIdb; PMID 20610535]
- FOXP3 (Forkhead box protein P3) regulates transcription of [this gene product] [HTRIdb; PMID 20554955]
- TAL1 (T-cell acute lymphocytic leukemia protein 1) regulates transcription of [this gene product] [PAZAR, ReMap, DoRothEA confidence B; PMID 21795385]
- Phosphorylation at Ser570 by LRRK2 [PhosphoSite]
- Binding partners, no direction known: CLTC [BioGRID, HPRD; PMID 12732633, 11470803]

Intercellular roles and location: intracellular, transmembrane

Target: DNAJC6
Identifier: O75061
Protein name: Auxilin